Complex: HDAC6-MSH2 complex
Species: Homo sapiens
Database: CORUM
Description: MutS protein homolog 2 (MSH2) is a key DNA mismatch repair protein. It forms the MSH2-MSH6 (MutSalpha) and MSH2-MSH3 (MutSbeta) heterodimers, which help to ensure genomic integrity. HDAC6 sequentially deacetylates and ubiquitinates MSH2, leading to MSH2 degradation. In addition, HDAC6 significantly reduces cellular sensitivity to DNA-damaging agents and decreases cellular DNA mismatch repair activities by downregulation of MSH2 (PMID: 24882211).
Functions: mismatch repair; histone deacetylase binding
Drugs: Histone deacetylase inhibitors (HDAC inhibitors) are used to treat malignancies such as cutaneous T cell lymphoma and peripheral T cell lymphoma. Four drugs are approved by the US Food and Drug Administration, namely vorinostat, romidepsin, panobinostat and belinostat (PMID: 27511598). HDAC inhibitors (HDACi) can alter gene expression patterns and can lead to cell-cycle arrest and apoptosis in neoplastic cells. HDAC inhibitor effects on chromatin remodeling. Histone acetylation levels rise overall as a result of HDAC inhibition, and chromatin adopts a more open, relaxed shape that encourages transcriptional activation (PMID: 37560925).
Cell line: HEK293T and HeLa cells
Purification: coimmunoprecipitation; mass spectrometry studies of complexes; western blot
Reference: PMID 24882211

Subunits (2):
- HDAC6 (histone deacetylase 6): Histone deacetylase 6
- MSH2 (mutS homolog 2): DNA mismatch repair protein Msh2
